Reaction: choloyl-CoA + propanoyl-CoA = 3alpha,7alpha,12alpha-trihydroxy-24-oxo-5beta-cholestan-26-oyl-CoA + CoA
Mass and charge balanced.
Compounds:
- choloyl-CoA (MNXM1104082; chebi:57373), C45H70N7O20P3S, charge -4, SMILES C[C@H](CCC(=O)SCCNC(=O)CCNC(=O)[C@H](O)C(C)(C)COP(=O)([O-])OP(=O)([O-])OC[C@H]1O[C@@H](N2C=NC3=C2N=CN=C3N)[C@H](O)[C@@H]1OP(=O)([O-])[O-])[C@H]1CC[C@H]2[C@@H]3[C@H](O)C[C@@H]4C[C@H](O)CC[C@]4(C)[C@H]3C[C@H](O)[C@]12C
- propanoyl-CoA (MNXM1364266; chebi:57392), C24H36N7O17P3S, charge -4, SMILES CCC(=O)SCCNC(=O)CCNC(=O)[C@H](O)C(C)(C)COP(=O)([O-])OP(=O)([O-])OC[C@H]1O[C@@H](N2C=NC3=C2N=CN=C3N)[C@H](O)[C@@H]1OP(=O)([O-])[O-]
- 3alpha,7alpha,12alpha-trihydroxy-24-oxo-5beta-cholestan-26-oyl-CoA (MNXM1104105; chebi:58507), C48H74N7O21P3S, charge -4, SMILES CC(C(=O)CC[C@@H](C)[C@H]1CC[C@H]2[C@@H]3[C@H](O)C[C@@H]4C[C@H](O)CC[C@]4(C)[C@H]3C[C@H](O)[C@]12C)C(=O)SCCNC(=O)CCNC(=O)[C@H](O)C(C)(C)COP(=O)([O-])OP(=O)([O-])OC[C@H]1O[C@@H](N2C=NC3=C2N=CN=C3N)[C@H](O)[C@@H]1OP(=O)([O-])[O-]
- CoA (MNXM727276; chebi:57287), C21H32N7O16P3S, charge -4, SMILES CC(C)(COP(=O)([O-])OP(=O)([O-])OC[C@H]1O[C@@H](N2C=NC3=C2N=CN=C3N)[C@H](O)[C@@H]1OP(=O)([O-])[O-])[C@@H](O)C(=O)NCCC(=O)NCCS

The same reaction in each source database:
- BiGG: Propanoyl-CoA + Choloyl-CoA(4-) = Coenzyme A + 3alpha,7alpha,12alpha-Trihydroxy-5beta-24-oxocholestanoyl-CoA
- BiGG: Choloyl-CoA(4-) + Propanoyl-CoA = Coenzyme A + 3alpha,7alpha,12alpha-Trihydroxy-5beta-24-oxocholestanoyl-CoA
- KEGG: Propanoyl-CoA + Choloyl-CoA <=> CoA + 3alpha,7alpha,12alpha-Trihydroxy-5beta-24-oxocholestanoyl-CoA
- MetaCyc: choloyl-CoA + propanoyl-CoA <= coenzyme A + 3alpha,7alpha,12alpha-trihydroxy-24-oxo-5-beta-cholestanoyl CoA
- Rhea: choloyl-CoA + propanoyl-CoA = 3alpha,7alpha,12alpha-trihydroxy-24-oxo-5beta-cholestan-26-oyl-CoA + CoA
- SABIO-RK: Propanoyl-CoA + Choloyl-CoA = Coenzyme A + 3alpha,7alpha,12alpha-Trihydroxy-5beta-24-oxocholestanoyl-CoA
- ModelSEED: Propionyl-CoA + Choloyl-CoA = CoA + 3alpha,7alpha,12alpha-Trihydroxy-5beta-24-oxocholestanoyl-CoA
- ModelSEED: CoA + 3alpha,7alpha,12alpha-Trihydroxy-5beta-24-oxocholestanoyl-CoA = Propionyl-CoA + Choloyl-CoA
- VMH: Coenzyme A + 3alpha,7alpha,12alpha-trihydroxy-24-oxo-5beta-cholestan-26-oyl-CoA(4-) => Propanoyl-CoA + choloyl-CoA(4-)
- VMH: Propanoyl-CoA + choloyl-CoA(4-) => Coenzyme A + 3alpha,7alpha,12alpha-trihydroxy-24-oxo-5beta-cholestan-26-oyl-CoA(4-)
- VMH: Coenzyme A + 3alpha,7alpha,12alpha-trihydroxy-24-oxo-5beta-cholestan-26-oyl-CoA(4-) => choloyl-CoA(4-) + Propanoyl-CoA

Names: Propanoyl Coenzyme A C-Acyltransferase; Peroxisomal thiolase 2; 3alpha,7alpha,12alpha-trihydroxy-5beta-cholanoyl-CoA:propanoyl-CoA C-acyltransferase; choloyl-CoA:propanoyl-CoA C-acyltransferase; PTE-2 (ambiguous); R03719; SCP; propanoyl-CoA C-acyltransferase; sterol carrier protein-chi; thiolase 2; 2.3.1.176-RXN.x; acetyl-CoA C-acyltransferase
EC numbers: 2.3.1.16 (acetyl-CoA C-acyltransferase); 2.3.1.176 (propanoyl-CoA C-acyltransferase)
Source identifiers: BiGG HMR_1653, BiGG SCPx, KEGG R03719, MetaCyc 2.3.1.176-RXN, Rhea 16865, SABIO-RK 3480, ModelSEED rxn02639, ModelSEED rxn17468, VMH HMR_1653, VMH PPCOACAT, VMH SCPx
MetaNetX MNXR146395
